probable multidrug resistance efflux pump (PA1237)

Organism: Pseudomonas aeruginosa PAO1
Location: Cytoplasmic Membrane
General function: protein secretion, transmembrane transport

Gene Ontology:
Component: membrane
Process: protein secretion; transmembrane transport